MNXR155092: Phosphatidylinositol synthase(plasmodium,C16:0,C16:0)

Reaction: CDP diacylglycerol(plasmodium,C16:0,C16:0) (MNXM1092672) + myo-inositol (MNXM1105941) = Phosphatidyl inositol(plasmodium,C16:0,C16:0) (MNXM1093682) + CMP (MNXM1103302)
Not balanced or not checked.
Compounds:
- CDP diacylglycerol(plasmodium,C16:0,C16:0) (MNXM1092672; biggM:cdpdag_pf_16_0_16_0)
- myo-inositol (MNXM1105941; chebi:17268), C6H12O6, charge 0, SMILES O[C@H]1[C@H](O)[C@@H](O)[C@H](O)[C@@H](O)[C@H]1O
- Phosphatidyl inositol(plasmodium,C16:0,C16:0) (MNXM1093682; biggM:pail_pf_16_0_16_0)
- CMP (MNXM1103302; chebi:60377), C9H12N3O8P, charge -2, SMILES NC1=NC(=O)N([C@@H]2O[C@H](COP(=O)([O-])[O-])[C@@H](O)[C@H]2O)C=C1

The same reaction in each source database:
- BiGG CDIPTr_16_0_16_1 (Phosphatidylinositol synthase(plasmodium,C16:0,C16:0)): CMP C9H12N3O8P + H+ + Phosphatidyl inositol(plasmodium,C16:0,C16:0) = Myo-Inositol + CDP diacylglycerol(plasmodium,C16:0,C16:0)
